Organism: Lactobacillaceae
Source: RegPrecise 3
Regulator type: RNA regulatory element
Genomes: Leuconostoc mesenteroides subsp. mesenteroides ATCC 8293 (6 genes); Lactobacillus plantarum WCFS1 (11 genes); Lactobacillus johnsonii NCC 533 (9 genes); Lactobacillus acidophilus NCFM (9 genes); Pediococcus pentosaceus ATCC 25745 (3 genes); Lactobacillus sakei subsp. sakei 23K (13 genes); Lactobacillus delbrueckii subsp. bulgaricus ATCC BAA-365 (8 genes); Lactobacillus casei ATCC 334 (9 genes); Lactobacillus fermentum IFO 3956 (11 genes); Lactobacillus salivarius subsp. salivarius UCC118 (8 genes); Lactobacillus brevis ATCC 367 (6 genes); Lactobacillus helveticus DPC 4571 (9 genes); Lactobacillus reuteri JCM 1112 (10 genes); Lactobacillus rhamnosus GG (10 genes)

Regulated gene orthologs, most conserved first:
- pyrF (Orotidine 5'-phosphate decarboxylase (EC 4.1.1.23)): 13 of 14 genomes (LEUM_1206, lp_2698, LJ1282, LBA1386, PEPE_1675, LSA0958, LBUL_1422, LSEI_1450, LAF_0047, LVIS_2229, lhv_2938, LAR_0120, LGG_01454)
- pyrP (Xanthine/uracil permease): 13 of 14 genomes (lp_2371, LJ0709, LBA0562, PEPE_1124, LSA0951, LBUL_0487, LSEI_1456, LAF_0434, LSL_0828, LVIS_1729, lhv_0581, LAR_0450, LGG_01460)
- pyrB (Aspartate carbamoyltransferase (EC 2.1.3.2)): 12 of 14 genomes (LEUM_1210, lp_2703, LJ1279, LBA1382, LSA0952, LBUL_1953, LSEI_1455, LAF_1205, LSL_0190, lhv_1446, LAR_0117, LGG_01459)
- pyrC (Dihydroorotase (EC 3.5.2.3)): 12 of 14 genomes (LEUM_1209, lp_2702, LJ1278, LBA1381, LSA0953, LBUL_1952, LSEI_1454, LAF_1204, LSL_0191, lhv_1445, LAR_0118, LGG_01458)
- carA (Carbamoyl-phosphate synthase small chain (EC 6.3.5.5)): 12 of 14 genomes (LEUM_1208, lp_2701, LJ1277, LBA1380, LSA0954, LBUL_1951, LSEI_1453, LAF_1203, LSL_0829, lhv_1444, LAR_0081, LGG_01457)
- carB (Carbamoyl-phosphate synthase large chain (EC 6.3.5.5)): 12 of 14 genomes (LEUM_1207, lp_2700, LJ1276, LBA1379, LSA0955, LBUL_1950, LSEI_1452, LAF_1202, LSL_0193, lhv_1443, LAR_0080, LGG_01456)
- pyrE (Orotate phosphoribosyltransferase (EC 2.4.2.10)): 12 of 14 genomes (LEUM_1205, lp_2697, LJ1283, LBA1387, LSA0959, LBUL_1423, LSEI_1449, LAF_0048, LVIS_2228, lhv_1451, LAR_0121, LGG_01453)
- pyrR (Uracil phosphoribosyltransferase (EC 2.4.2.9) / Pyrimidine operon regulatory protein PyrR): 10 of 14 genomes (lp_2704, LJ1275, LBA1383, LSA0950, LBUL_1954, LSEI_1457, LAF_0046, LSL_0827, lhv_1447, LGG_01461)
- pyrD (Dihydroorotate dehydrogenase, catalytic subunit (EC 1.3.3.1)): 7 of 14 genomes (lp_2699, LSA0957, LSEI_1451, LAF_1201, LSL_0194, LAR_0119, LGG_01455)
- pyrG (CTP synthase (EC 6.3.4.2)): 4 of 14 genomes (PEPE_1571, LSA1629, LVIS_0487, LGG_02546)
- codB (Cytosine/purine/uracil/thiamine/allantoin permease family protein): 4 of 14 genomes (LSA1211, LAF_0911, LVIS_0417, LAR_0247)
- codA (Cytosine deaminase (EC 3.5.4.1)): 2 of 14 genomes (LAF_0912, LAR_0248)
- pyrK (Dihydroorotate oxidase, electron transfer subunit): 1 of 14 genomes (LSA0956)
- ntd (Purine trans deoxyribosylase (Nucleoside deoxyribosyltransferase-I) (EC 2.4.2.6)): 1 of 14 genomes (LVIS_0416)

Regulog: PyrR - Lactobacillaceae
Biological process: Pyrimidine metabolism
Effector: PyrR
Regulator family: RF00515
